Reactions with no subsystem in Escherichia coli SMS-3-5
Subsystem of iEcSMS35_1347, a genome-scale metabolic model of Escherichia coli SMS-3-5. It holds 21 reactions and 22 genes.

1. 2,3-dehydroadipyl-CoA hydratase, EC 4.2.1.17
   2,3-dehydroadipyl-CoA + H2O → (3S)-3-Hydroxyadipyl-CoA  (cytosol)
   Genes: fadB [EcSMS35_4227] or fadJ [EcSMS35_2500]
   Rhea 34864, 34866; MetaNetX MNXR97357

2. 6 deoxy 5 ketofructose 1 phosphate synthase 2 (from fdp), EC 2.2.1.11
   D-Fructose 1,6-bisphosphate + Methylglyoxal → 6-deoxy-5-ketofructose 1-phosphate + Glyceraldehyde 3-phosphate  (cytosol)
   Genes: fbp2
   Rhea 31912, 31914; KEGG R10049; MetaNetX MNXR97488

3. Nucleoside-triphosphatase (UTP), EC 3.6.1.39, 3.6.1.5, 3.1.3.2, 3.6.1.15
   H2O + UTP → H+ + Phosphate + UDP  (cytosol)
   Genes: ntpd2 or ntpd
   KEGG R00159; MetaNetX MNXR101933

4. N-Acetylneuraminate pyruvate-lyase, EC 2.5.1.56
   N-Acetyl-D-mannosamine + H2O + Phosphoenolpyruvate → N-Acetylneuraminate + Phosphate  (cytosol)
   Genes: neuB [EcSMS35_3232]
   Rhea 19275, 19273; KEGG R01804; MetaNetX MNXR95297

5. CTP:N-acylneuraminate cytidylyltransferase, EC 2.7.7.43
   N-Acetylneuraminate + CTP → CMP-N-acetylneuraminate + Diphosphate  (cytosol)
   Genes: neuA [EcSMS35_3231]
   KEGG R01117; MetaNetX MNXR95295

6. Nicotinate D-ribonucleotide synthase (ATP), EC 2.7.1.173
   ATP + Nicotinate D-ribonucleoside → ADP + H+ + Nicotinate D-ribonucleotide  (cytosol)
   Genes: EcSMS35_4388 or EcSMS35_4385 or EcSMS35_4386
   Rhea 25571, 25570; KEGG R03347; MetaNetX MNXR101960

7. URFGTT, EC 2.1.1.163, 2.1.1.201
   2-Octaprenyl-6-methoxy-1,4-benzoquinone + S-Adenosyl-L-methionine → 2-Octaprenyl-3-methyl-6-methoxy-1,4-benzoquinone + S-Adenosyl-L-homocysteine + H+  (cytosol)
   Genes: ubiE [EcSMS35_4216]
   Rhea 26464, 26463; KEGG R04990; MetaNetX MNXR105158

8. L-sorbosone dehydrogenase
   NADP+ + D-Sorbitol 6-phosphate → H+ + NADPH + Sorbose 1-phosphate  (cytosol)
   Genes: EcSMS35_4476
   MetaNetX MNXR104278

9. Nicotinamide ribonucleotide phosphohydrolase, EC 3.1.3.5, 3.1.3.-
   H2O + NMN → Phosphate + N Ribosylnicotinamide  (cytosol)
   Genes: EcSMS35_4388 or EcSMS35_4385 or EcSMS35_4386
   Rhea 30816, 30818; KEGG R02323; MetaNetX MNXR101970

10. Glycerol-3-phosphate cytidylyltransferase, EC 2.7.7.39
   CTP + Glycerol 3-phosphate + H+ → CDPglycerol C12H19N3O13P2 + Diphosphate  (cytosol)
   Genes: EcSMS35_0255
   Rhea 13361, 13364; KEGG R00856; MetaNetX MNXR99872

11. 3-hydroxyisobutyryl-CoA hydrolase, EC 3.1.2.4
   (S)-3-Hydroxyisobutyryl-CoA + H2O → 3-Hydroxy-2-methylpropanoate + CoA + H+  (cytosol)
   Genes: EcSMS35_4679
   MetaNetX MNXR137943

12. (S)-Malate:(acceptor) oxidoreductase, EC 1.1.5.4
   FAD + L-Malate → FADH2 + Oxaloacetate  (cytosol)
   Genes: mqo [EcSMS35_2359]
   Rhea 31291, 31292; KEGG R01257; MetaNetX MNXR97508

13. S-adenosylmethione:2-demethylmenaquinone methyltransferase
   2-Demethylmenaquinone 8 + S-Adenosyl-L-methionine → S-Adenosyl-L-homocysteine + H+ + Menaquinone 8  (cytosol)
   Genes: ubiE [EcSMS35_4216]
   MetaNetX MNXR95823

14. Cellobiose transport via PEP:Pyr PTS
   Cellobiose [extracellular space] + Phosphoenolpyruvate [cytosol] → 6-Phospho-beta-D-glucosyl-(1,4)-D-glucose [cytosol] + Pyruvate [periplasm]
   Genes: EcSMS35_1633
   MetaNetX MNXR96589

15. LPS heptose kinase II (LPS core synthesis)
   ATP + Heptosyl-phospho-heptosyl-heptosyl-kdo2-lipidA → ADP + H+ + Phospho-heptosyl-phospho-heptosyl-heptosyl-kdo2-lipidA  (cytosol)
   Genes: rfaY [EcSMS35_3962]
   MetaNetX MNXR138512

16. Beta-fructofuranosidase, EC 3.2.1.26
   H2O + Sucrose 6-phosphate → D-Fructose + D-Glucose 6-phosphate  (cytosol)
   Genes: scrB [EcSMS35_2908] or rafD [EcSMS35_3116]
   KEGG R03921; MetaNetX MNXR99590

17. Raffinose hydrolyzing enzyme, EC 3.2.1.26
   H2O + Raffinose C18H32O16 → D-Fructose + Melibiose  (cytosol)
   Genes: scrB [EcSMS35_2908] or rafD [EcSMS35_3116]
   MetaNetX MNXR143330

18. Sucrose hydrolyzing enzyme, EC 3.2.1.26, 3.2.1.10, 2.4.1.9, 2.4.1.10, 3.2.1.48, 3.2.1.20, 2.4.1.4
   H2O + Sucrose C12H22O11 → D-Fructose + D-Glucose  (cytosol)
   Genes: scrB [EcSMS35_2908] or rafD [EcSMS35_3116]
   KEGG R06087, R00801; MetaNetX MNXR104638

19. UDP-N-acetylglucosamine 4-epimerase, EC 5.1.3.7, 5.1.3.2
   UDP-N-acetyl-D-glucosamine → UDP-N-acetyl-D-galactosamine  (cytosol)
   Genes: gne [EcSMS35_1020]
   KEGG R00418; MetaNetX MNXR105027

20. Glucosyltransferase II (LPS core synthesis)
   Galactosyl-glucosyl-inner core oligosaccharide lipid A + UDPglucose → Glucosyl-galactosyl-glucosyl-inner core oligosaccharide lipid A + H+ + UDP  (cytosol)
   Genes: rfaI [EcSMS35_3964]
   MetaNetX MNXR143138

21. Glucosyltransferase III (LPS core synthesis)
   Glucosyl-galactosyl-glucosyl-inner core oligosaccharide lipid A + UDPglucose → Glucosyl-glucosyl-galactosyl-glucosyl-inner core oligosaccharide lipid A + H+ + UDP  (cytosol)
   Genes: waaW [EcSMS35_3961]
   MetaNetX MNXR143139

Genes: fadB, fadJ, fbp2, ntpd2, ntpd, neuB, waaW, neuA, EcSMS35_4388, EcSMS35_4385, EcSMS35_4386, ubiE, EcSMS35_4476, EcSMS35_0255, EcSMS35_4679, mqo, EcSMS35_1633, rfaY, scrB, rafD, gne, rfaI